Organism: Homo sapiens
Source: UniProt keyword, keyword

Members (21):
AGRN, EGFLAM, GPC1, GPC2, GPC3, GPC4, GPC5, GPC6, HSPG2, NRP1, NRXN1, NRXN2, NRXN3, PRELP, SDC1, SDC2, SDC3, SDC4, SPOCK1, SPOCK2, SPOCK3

Category: Heparan sulfate